Reaction class: C1b-C2b:*-*:C1c+C5a-C2b+C5a; C1c-C2b:O1a-*:C1b+C8y-C2b+C8y
KEGG reaction class RC01828 (atom-type changes at the reaction centre, the different atoms and the matched atoms)

[Substrate-product pairs]
- Feruloyl-CoA / 4-Hydroxy-3-methoxyphenyl-beta-hydroxypropanoyl-CoA
- 4-Hydroxycinnamoylmethane / 4-Hydroxy-4-(4-hydroxyphenyl)-butan-2-one

[Reactions]
- Feruloyl-CoA + H2O <=> 4-Hydroxy-3-methoxyphenyl-beta-hydroxypropanoyl-CoA (R05772)
- 4-Hydroxy-4-(4-hydroxyphenyl)-butan-2-one <=> 4-Hydroxycinnamoylmethane + H2O (R13079)

[Pathways]
- Degradation of flavonoids (rn00946)
- Biosynthesis of various alkaloids (rn00996)
- Metabolic pathways (rn01100)
- Biosynthesis of secondary metabolites (rn01110)

[Orthologs]
- feruloyl-CoA hydratase/lyase [EC:4.1.2.61] (K18383)
- naringenin degradation protein FdeI (K26185)
